Ortholog: inner membrane protein YidH
KEGG ortholog K00389
Symbol: yidH

Functional classification:
- KEGG Orthology (KO) > Brite Hierarchies > Protein families: signaling and cellular processes > Transporters
- Transporters > Other transporters > Others

Genes in model organisms:
- Escherichia coli K-12 MG1655: yidH
- Mycobacterium tuberculosis H37Rv: Rv2272
- Synechocystis sp. PCC 6803: sll0847

Cross-references:
- COG: COG2149
- TC: 9.B.51.1

References:
- Eichmann C et al. Intermolecular detergent-membrane protein noes for the characterization of the dynamics of membrane protein-detergent complexes. J Phys Chem B 118:14288-301 (2014) PMID:25419869
